Organism: Geobacillus kaustophilus HTA426
Source: RegPrecise 3
Regulator type: RNA regulatory element
Size: 1 genes in 1 operons
Method: comparative genomics reconstruction; positions are relative to the first gene's start codon

Regulated operons:
- ileS. Element: CATCGACGATGAAAG... at -273 (score 110.6). Genes: ileS (GK1136): Isoleucyl-tRNA synthetase (EC 6.1.1.5).

Regulon: T-box(Ile) regulon
Biological process: Amino acid metabolism
Effector: Ile-tRNA
Regulator family: RF00230
Regulog: T-box(Ile) - Bacillales
